# Triosephosphate isomerase (gene TPIA, UniProt A7H5C4, HMDBP13040); also called TIM, TPI, Triose-phosphate isomerase

Organism: Campylobacter jejuni subsp. doylei 269.97
EC: 5.3.1.1
Specific function: Involved in the gluconeogenesis. Catalyzes stereospecifically the conversion of dihydroxyacetone phosphate (DHAP) to D-glyceraldehyde-3-phosphate (G3P).
Domains: TIM (PF00121)

## Reactions
Glyceraldehyde 3-phosphate = Dihydroxyacetone phosphate (experimental data; R01015)

## Pathways
Biosynthesis of amino acids (map01230); Biosynthesis of secondary metabolites (map01110); Carbon metabolism (map01200); Fructose and mannose metabolism (map00051); gluconeogenesis; glycolysis; Glycolysis / Gluconeogenesis (map00010); Inositol phosphate metabolism (map00562); Microbial metabolism in diverse environments (map01120)

## Gene Ontology
Biological process: gluconeogenesis; glycolysis
Cellular component: cytoplasm
Molecular function: triose-phosphate isomerase activity